Ccr1 (MGI:MGI:104618)
Organism: Mus musculus
Type: Gene Ontology causal activity model

Annotated activities:
- Ccr1 has C-C chemokine receptor activity [direct assay: PMID 7594543]
- Ccr1 acts causally upstream of or within leukocyte chemotaxis [mutant phenotype: PMID 9166425]
- Ccr1 acts causally upstream of or within inflammatory response [mutant phenotype: PMID 9166425]
- Ccr1 acts causally upstream of or within myeloid cell differentiation [mutant phenotype: PMID 9166425]
- Ccr1 has protein binding; input Ccl4 [physical interaction: PMID 7594543]
- Ccr1 has protein binding; input Ccl3 [physical interaction: PMID 7594543]
- Ccr1 has protein binding; input Ccl2 [physical interaction: PMID 8631787]